# EXTL3
Organism: Homo sapiens
Protein name: Exostosin-like 3

Ligands in cell-cell communication lists:
NRG1 (Pro-neuregulin-1, membrane-bound isoform): listed by NicheNet v1; predicted